MNXR154974: Transport of Anandamide, Diffusion

Reaction: N-(5Z,8Z,11Z,14Z-eicosatetraenoyl)-ethanolamine (MNXM737355) [side 1] = N-(5Z,8Z,11Z,14Z-eicosatetraenoyl)-ethanolamine (MNXM737355) [side 2]
Mass and charge balanced. Transport between compartments.

The same reaction in each source database:
- BiGG C11695td (Transport of Anandamide, Diffusion): Anandamide [extracellular] = Anandamide [cytosol]
- BiGG EX_C11695_e (Exchange of Anandamide): Anandamide [model boundary] = Anandamide [extracellular]
- VMH C11695td: Anandamide [cytosol] => Anandamide [extracellular]
